SynGO synapse annotation of Rpl36a
Organism: Mus musculus
Type: Gene Ontology causal activity model
Rationale: 14/5/2018 Pim rule: NAS_CPLX_2 rationale: Polyribosomes are present in dendritic spines (PMID:12165474, electron microscopy). The ribosome is the central holoenzyme in the process of "translation (GO:0006412)". RL36A is a generally accepted constituent of the ribosome that together with other ribosomal subunits contributes to the intrinsic activity of the ribosomal complex.. No functions of RL36A are known independent from the ribosomal complex. Inference to term "translation (GO:0006412)" occurs_in "postsynapse (GO:0098794:)" is trivial. C_ref CC: PMID:12165474 (dendritic spine head) P_inf CC: SynGO ID #3171 P_inf CC additional: - Distler et al.(2014), PMID:25211037, Table S1, prep:synapse - Biesemann et al.(2014), PMID:24413018, TableS1, prep:synapse Complex membership: RL36A protein is a fixed member of the 60S ribosomal subunit complex. - Shown in crystal structure (PMID:28138070, see Fig.1, name: el42) - GO annotations to "structural constituent of ribosome (GO:0003735)" (ISO and IEA). Experimental description: "In-depth protein profiling of the postsynaptic density from mouse hippocampus using data-independent acquisition proteomics."
Gene products: Rpl36a

Annotated activities:
1. activity of Rpl36a [author statement without traceable support: PMID 25211037]
   part of: translation at postsynapse [PMID 25211037]